An enzyme

## Reaction
* adenylyl-molybdopterin + molybdate = molybdenum cofactor + AMP + H2O

## Reactions in KEGG
* Adenylated molybdopterin + Molybdate <=> Molybdoenzyme molybdenum cofactor + AMP + H2O (R09735)

## Substrates
* adenylyl-molybdopterin; molybdate

## Products
* molybdenum cofactor; AMP; H2O

## Pathways
* Folate biosynthesis (map00790)
* Metabolic pathways (map01100)

The enzyme described above: molybdopterin molybdotransferase
EC 2.10.1.1
Class: Transferases > Transferring molybdenum- or tungsten-containing groups > Molybdenumtransferases or tungstentransferases with sulfide groups as acceptors
Systematic name: adenylyl-molybdopterin:molybdate molybdate transferase (AMP-forming)
Also called: MoeA; Cnx1 (ambiguous)

## Comment
* Catalyses the insertion of molybdenum into the ene-dithiol group of molybdopterin. In eukaryotes this reaction is catalysed by the N-terminal domain of a fusion protein whose C-terminal domain catalyses EC 2.7.7.75, molybdopterin adenylyltransferase. Requires divalent cations such as Mg2+ or Zn2+ for activity.

## Orthologs
* gephyrin (GPHN, K15376): human GPHN; Arabidopsis B73
* molybdopterin molybdotransferase (moeA, K03750): E. coli moeA

## History
* EC 2.10.1.1 created 2011

## References
* Nichols JD and Rajagopalan KV. In vitro molybdenum ligation to molybdopterin using purified components. J Biol Chem 280:7817-22 (2005) PMID:15632135
* Nichols JD et al. Mutational analysis of Escherichia coli MoeA: two functional activities map to the active site cleft. Biochemistry 46:78-86 (2007) PMID:17198377
* Llamas A et al. The Mechanism of nucleotide-assisted molybdenum insertion into molybdopterin. A novel route toward metal cofactor assembly. J Biol Chem 281:18343-50 (2006) PMID:16636046
